Organism: Homo sapiens

Complexes listed under this subunit:
- [this subunit] x2 [PDB; PDB:6ddq, PDB:6ddo, PDB:6ddl, PDB:6ddc, PDB:6ddb, PDB:5cr7, PDB:5cqz, PDB:6ddk]

Subunit: NT5C2